# NADH-ubiquinone oxidoreductase chain 4 (gene ND4, UniProt Q45LS1, BMDBP00352)

Organism: Bos taurus
Type: enzyme
General function: Energy production and conversion
Specific function: Core subunit of the mitochondrial membrane respiratory chain NADH dehydrogenase (Complex I) that is believed to belong to the minimal assembly required for catalysis. Complex I functions in the transfer of electrons from NADH to the respiratory chain. The immediate electron acceptor for the enzyme is believed to be ubiquinone.

## Associated metabolites
Ubiquinol; QH2; NADH; Ubiquinone; Ubiquinol-6